# rpoD regulon (part 1 of 2)

Organism: Pseudomonas aeruginosa PAO1
Source: Abasy Atlas

Activated targets (748):
- PA3711, transcriptional regulator: weak evidence
- aspA (PA5429), aspartate ammonia-lyase: weak evidence
- senC (PA0114), SenC protein: weak evidence
- PA5080, prolyl aminopeptidase: weak evidence
- ddlA (PA4201), D-alanine--D-alanine ligase: weak evidence
- PA3529, peroxidase: weak evidence
- PA1953, hypothetical protein: weak evidence
- PA1241, transcriptional regulator: weak evidence
- speA (PA4389), 3-ketoacyl-ACP reductase: weak evidence
- PA1747, hypothetical protein: weak evidence
- PA1570, transcriptional regulator: weak evidence
- PA4734, hypothetical protein: weak evidence
- dsdA (PA3357), D-serine dehydratase: weak evidence
- PA0442, hypothetical protein: weak evidence
- PA4122, hypothetical protein: weak evidence
- PA0112, hypothetical protein: weak evidence
- PA4038, hypothetical protein: weak evidence
- PA2860, hypothetical protein: weak evidence
- PA3965, transcriptional regulator: weak evidence
- dsbE (PA1481), cytochrome C biogenesis protein CcmG: weak evidence
- PA3966, hypothetical protein: weak evidence
- PA0312, hypothetical protein: weak evidence
- PA0311, hypothetical protein: weak evidence
- lrp (PA5308), leucine-responsive regulatory protein: weak evidence
- PA3356, hypothetical protein: weak evidence
- orf1 (PA3842), chaperone: weak evidence
- PA3358, hypothetical protein: weak evidence
- PA2107, hypothetical protein: weak evidence
- PA3455, hypothetical protein: weak evidence
- PA4540, hypothetical protein: weak evidence
- hemA (PA4666), glutamyl-tRNA reductase: weak evidence
- PA1149, hypothetical protein: weak evidence
- cyaY (PA5275), frataxin-like protein: weak evidence
- PA1736, acetyl-CoA acetyltransferase: weak evidence
- PA1737, 3-hydroxyacyl-CoA dehydrogenase: weak evidence
- hscB (PA3811), co-chaperone HscB: weak evidence
- nhaP (PA3887), Na+/H+ antiporter NhaP: weak evidence
- hscA (PA3810), chaperone protein HscA: weak evidence
- PA4010, 3-methyladenine DNA glycosylase: weak evidence
- PA4011, hypothetical protein: weak evidence
- PA3187, ABC transporter ATP-binding protein: weak evidence
- PA0360, hypothetical protein: weak evidence
- PA3188, sugar ABC transporter permease: weak evidence
- PA5062, hypothetical protein: weak evidence
- PA5307, hypothetical protein: weak evidence
- fdxA (PA3621), ferredoxin I: weak evidence
- PA5303, hypothetical protein: weak evidence
- PA2462, hypothetical protein: weak evidence
- PA5301, transcriptional regulator: weak evidence
- folD (PA1796), bifunctional 5,10-methylene-tetrahydrofolate dehydrogenase/ 5,10-methylene-tetrahydrofolate cyclohydrolase: weak evidence
- folB (PA0582), dihydroneopterin aldolase: weak evidence
- PA0485, hypothetical protein: weak evidence
- PA3390, hypothetical protein: weak evidence
- PA0264: weak evidence
- PA4902, transcriptional regulator: weak evidence
- PA4903, major facilitator superfamily transporter: weak evidence
- PA4900, major facilitator superfamily transporter: weak evidence
- fadD1 (PA3299), long-chain-fatty-acid--CoA ligase: weak evidence
- fadD2 (PA3300), long-chain-fatty-acid--CoA ligase: weak evidence
- cysB (PA1754), transcriptional regulator CysB: weak evidence
- PA0467, hypothetical protein: weak evidence
- PA4087, hypothetical protein: weak evidence
- rpoD (PA0576), RNA polymerase sigma factor RpoD: weak evidence
- PA2603, thiosulfate sulfurtransferase: weak evidence
- PA2602, hypothetical protein: weak evidence
- PA4089, 3-ketoacyl-ACP reductase: weak evidence
- PA4088, aminotransferase: weak evidence
- PA1997, acetoacetyl-CoA synthetase: weak evidence
- PA1994, hypothetical protein: weak evidence
- PA4167, 2,5-diketo-D-gluconate reductase B: weak evidence
- gltX (PA3134), glutamyl-tRNA synthetase: weak evidence
- bfiS (PA4197), protein BfiS: weak evidence
- bfiR (PA4196), protein BfiR: weak evidence
- PA3275, hypothetical protein: weak evidence
- PA3276, hypothetical protein: weak evidence
- gltA (PA1580), type II citrate synthase: weak evidence
- cspD (PA2622), cold-shock protein CspD: weak evidence
- cspA (PA3266), cold acclimation protein B: weak evidence
- pelA (PA3064), PelA protein: weak evidence
- phhA (PA0872), phenylalanine 4-monooxygenase: weak evidence
- mvaT (PA4315), transcriptional regulator MvaT: weak evidence
- PA1195, hypothetical protein: weak evidence
- rpsO (PA4741), 30S ribosomal protein S15: weak evidence
- PA1198, hypothetical protein: weak evidence
- PA1199, lipoprotein: weak evidence
- PA2776, hypothetical protein: weak evidence
- PA2775, hypothetical protein: weak evidence
- PA2774, hypothetical protein: weak evidence
- PA3933, choline transporter: weak evidence
- PA2079, amino acid permease: weak evidence
- PA2075, hypothetical protein: weak evidence
- ppiD (PA1805), peptidyl-prolyl cis-trans isomerase D: weak evidence
- PA1789, hypothetical protein: weak evidence
- PA0219, aldehyde dehydrogenase: weak evidence
- PA0186, ABC transporter: weak evidence
- rsaL (PA1431), regulatory protein RsaL: weak evidence
- PA3631, hypothetical protein: weak evidence
- PA2678, ABC transporter permease: weak evidence
- PA3632, hypothetical protein: weak evidence
- PA2676, type II secretion system protein: weak evidence
- PA2677, type II secretion protein: weak evidence
- PA2674, type II secretion system protein: weak evidence
- PA2675, type II secretion system protein: weak evidence
- PA2672, type II secretion system protein: weak evidence
- PA2673, type II secretion system protein: weak evidence
- PA2671, hypothetical protein: weak evidence
- gloA2 (PA0710), lactoylglutathione lyase: weak evidence
- purU1 (PA4314), formyltetrahydrofolate deformylase: weak evidence
- gloA1 (PA3524), lactoylglutathione lyase: weak evidence
- PA3003, hypothetical protein: weak evidence
- dnr (PA0527), transcriptional regulator Dnr: weak evidence
- xerC (PA5280), site-specific tyrosine recombinase XerC: weak evidence
- cupB4 (PA4083), chaperone CupB4: weak evidence
- cupB3 (PA4084), usher CupB3: weak evidence
- rdgC (PA3263), recombination associated protein: weak evidence
- amrZ (PA3385), alginate and motility regulator Z: weak evidence
- prlC (PA0067), oligopeptidase A: weak evidence
- PA5115, hypothetical protein: weak evidence
- dsbD2 (PA2478), thiol:disulfide interchange protein: weak evidence
- PA3559, nucleotide sugar dehydrogenase: weak evidence
- PA1677, hypothetical protein: weak evidence
- PA1676, hypothetical protein: weak evidence
- PA1675, hypothetical protein: weak evidence
- PA2589, hypothetical protein: weak evidence
- PA4463, hypothetical protein: weak evidence
- PA4465, hypothetical protein: weak evidence
- PA1772, ribonuclease activity regulator protein RraA: weak evidence
- ppiC1 (PA1996), peptidyl-prolyl cis-trans isomerase C1: weak evidence
- def (PA0019), peptide deformylase: weak evidence
- mnmC (PA3456), 5-methylaminomethyl-2-thiouridine methyltransferase: weak evidence
- PA0328, hypothetical protein: weak evidence
- PA2423, hypothetical protein: weak evidence
- PA3919, hypothetical protein: weak evidence
- trxA (PA5240), thioredoxin: weak evidence
- PA2581, hypothetical protein: weak evidence
- PA2429, hypothetical protein: weak evidence
- PA2583, sensor/response regulator hybrid protein: weak evidence
- PA5029, transcriptional regulator: weak evidence
- PA5022, potassium efflux protein KefA: weak evidence
- PA5023, hypothetical protein: weak evidence
- PA3301, hypothetical protein: weak evidence
- PA3302, hypothetical protein: weak evidence
- rapA (PA3308), ATP-dependent helicase HepA: weak evidence
- map (PA2748), methionine aminopeptidase: weak evidence
- secB (PA5128), preprotein translocase subunit SecB: weak evidence
- tsaD (PA0580), DNA-binding/iron metalloprotein/AP endonuclease: weak evidence
- secD (PA3821), preprotein translocase subunit SecD: weak evidence
- secG (PA4747), preprotein translocase subunit SecG: weak evidence
- PA4040, hypothetical protein: weak evidence
- PA1956, hypothetical protein: weak evidence
- PA1954, hypothetical protein: weak evidence
- PA1955, hypothetical protein: weak evidence
- PA1952, hypothetical protein: weak evidence
- PA4121, hypothetical protein: weak evidence
- azoR1 (PA0785), FMN-dependent NADH-azoreductase AzoR: weak evidence
- amiB (PA4947), chaperone: weak evidence
- carB (PA4756), carbamoyl phosphate synthase large subunit: weak evidence
- PA1036, hypothetical protein: weak evidence
- ilvI (PA4696), acetolactate synthase 3 catalytic subunit: weak evidence
- ilvH (PA4695), acetolactate synthase 3 regulatory subunit: weak evidence
- PA0786, transporter: weak evidence
- PA0787, hypothetical protein: weak evidence
- ilvC (PA4694), ketol-acid reductoisomerase: weak evidence
- PA2454, hypothetical protein: weak evidence
- PA2455, hypothetical protein: weak evidence
- PA2453, hypothetical protein: weak evidence
- PA5238, O-antigen acetylase: weak evidence
- hfq (PA4944), RNA-binding protein Hfq: weak evidence
- PA5236, CDP-6-deoxy-delta-3,4-glucoseen reductase: weak evidence
- PA1923, cobaltochelatase subunit CobN: weak evidence
- PA3230, hypothetical protein: weak evidence
- PA1925, hypothetical protein: weak evidence
- PA1924, hypothetical protein: weak evidence
- PA4388, hypothetical protein: weak evidence
- lecA (PA2570), LecA protein: weak evidence
- PA4958, cyclic-di-GMP receptor FimW: weak evidence
- oruR (PA0831), transcriptional regulator OruR: weak evidence
- fadB (PA3014), multifunctional fatty acid oxidation complex subunit alpha: weak evidence
- fadA (PA3013), 3-ketoacyl-CoA thiolase: weak evidence
- PA0259, hypothetical protein: weak evidence
- ffh (PA3746), signal recognition particle protein Ffh: weak evidence
- PA4632, hypothetical protein: weak evidence
- PA2737, hypothetical protein: weak evidence
- uvrB (PA3138), excinuclease ABC subunit B: weak evidence
- PA3771, transcriptional regulator: weak evidence
- PA0850, hypothetical protein: weak evidence
- PA1504, transcriptional regulator: weak evidence
- PA1507, transporter: weak evidence
- PA0858, hypothetical protein: weak evidence
- mutL (PA4946), DNA mismatch repair protein: weak evidence
- PA3676, resistance-nodulation-cell division (RND) efflux transporter: weak evidence
- gcdH (PA0447), glutaryl-CoA dehydrogenase: weak evidence
- rbsK (PA1950), ribokinase: weak evidence
- kynU (PA2080), kynureninase KynU: weak evidence
- PA0308, hypothetical protein: weak evidence
- rbsA (PA1947), ribose transporter RbsA: weak evidence
- rbsC (PA1948), ribose ABC transporter membrane protein: weak evidence
- rbsB (PA1946), ribose ABC transporter substrate-binding protein: weak evidence
- PA2027, hypothetical protein: weak evidence
- PA3518, hypothetical protein: weak evidence
- PA3519, hypothetical protein: weak evidence
- PA4319, hypothetical protein: weak evidence
- PA4318, hypothetical protein: weak evidence
- PA4317, hypothetical protein: weak evidence
- PA3515, hypothetical protein: weak evidence
- PA3516, adenylosuccinate lyase: weak evidence
- rbsR (PA1949), ribose operon repressor RbsR: weak evidence
- phzH (PA0051), phenazine-modifying protein: weak evidence
- PA2973, peptidase: weak evidence
- PA2972, hypothetical protein: weak evidence
- spuH (PA0304), polyamine transporter PotI: weak evidence
- nadC (PA4524), nicotinate-nucleotide pyrophosphorylase: weak evidence
- PA4928, hypothetical protein: weak evidence
- hemB (PA5243), delta-aminolevulinic acid dehydratase: weak evidence
- PA0922, hypothetical protein: weak evidence
- pcrV (PA1706), type III secretion protein PcrV: weak evidence
- PA0925, hypothetical protein: weak evidence
- ftsZ (PA4407), cell division protein FtsZ: weak evidence
- dapA (PA1010), dihydrodipicolinate synthase: weak evidence
- lolB (PA4668), molecular chaperone LolB: weak evidence
- PA5383, hypothetical protein: weak evidence
- PA5382, transcriptional regulator: weak evidence
- dapF (PA5278), diaminopimelate epimerase: weak evidence
- dhcA (PA1999), dehydrocarnitine CoA transferase subunit A: weak evidence
- rplT (PA2741), 50S ribosomal protein L20: weak evidence
- dhcB (PA2000), dehydrocarnitine CoA transferase subunit B: weak evidence
- PA3341, transcriptional regulator: weak evidence
- kdsD (PA4457), arabinose-5-phosphate isomerase KdsD: weak evidence
- cobL (PA2907), precorrin-6y-dependent methyltransferase CobL: weak evidence
- fepB (PA4159), iron-enterobactin transporter periplasmic binding protein: weak evidence
- PA5473, hypothetical protein: weak evidence
- dhcR (PA1998), transcriptional regulator DhcR: weak evidence
- fepG (PA4161), ferric enterobactin transporter FepG: weak evidence
- PA5477, hypothetical protein: weak evidence
- fepD (PA4160), ferric enterobactin transporter FepD: weak evidence
- xcpW (PA3098), general secretion pathway protein J: weak evidence
- xcpV (PA3099), general secretion pathway protein I: weak evidence
- xcpU (PA3100), general secretion pathway outer membrane protein H: weak evidence
- ppx (PA5241), exopolyphosphatase: weak evidence
- xcpS (PA3102), general secretion pathway protein F: weak evidence
- xcpR (PA3103), general secretion pathway protein E: weak evidence
- xcpQ (PA3105), general secretion pathway protein D: weak evidence
- psdR (PA4499), transcriptional regulator: weak evidence
- metX (PA0390), homoserine O-acetyltransferase: weak evidence
- secF (PA3820), preprotein translocase subunit SecF: weak evidence
- xcpZ (PA3095), general secretion pathway protein M: weak evidence
- xcpY (PA3096), general secretion pathway protein L: weak evidence
- xcpX (PA3097), general secretion pathway protein K: weak evidence
- PA4821, transporter: weak evidence
- PA1727, MucR protein: weak evidence
- PA1729, hypothetical protein: weak evidence
- PA4823, hypothetical protein: weak evidence
- PA4009, hypothetical protein: weak evidence
- PA4822, hypothetical protein: weak evidence
- prfA (PA4665), peptide chain release factor 1: weak evidence
- carA (PA4758), carbamoyl phosphate synthase small subunit: weak evidence
- PA4824, hypothetical protein: weak evidence
- PA3828, hypothetical protein: weak evidence
- PA2551, transcriptional regulator: weak evidence
- PA2557, AMP-binding protein: weak evidence
- PA2556, transcriptional regulator: weak evidence
- PA3481, hypothetical protein: weak evidence
- PA5279, hypothetical protein: weak evidence
- PA3826, hypothetical protein: weak evidence
- PA3827, hypothetical protein: weak evidence
- etfA (PA2951), electron transfer flavoprotein subunit alpha: weak evidence
- etfB (PA2952), electron transfer flavoprotein subunit beta: weak evidence
- PA5071, 16S ribosomal RNA methyltransferase RsmE: weak evidence
- recF (PA0003), recombination protein F: weak evidence
- argJ (PA4402), bifunctional ornithine acetyltransferase/N-acetylglutamate synthase: weak evidence
- PA2209, hypothetical protein: weak evidence
- PA2208, hypothetical protein: weak evidence
- PA2207, hypothetical protein: weak evidence
- ispE (PA4669), 4-diphosphocytidyl-2-C-methyl-D-erythritol kinase: weak evidence
- argC (PA0662), N-acetyl-gamma-glutamyl-phosphate reductase: weak evidence
- ispB (PA4569), octaprenyl-diphosphate synthase: weak evidence
- PA4675, TonB-dependent receptor: weak evidence
- PA4913, ABC transporter: weak evidence
- tatC (PA5070), transporter TatC: weak evidence
- tatB (PA5069), sec-independent translocase: weak evidence
- PA3730, hypothetical protein: weak evidence
- PA0456, cold-shock protein: weak evidence
- PA0457, hypothetical protein: weak evidence
- PA4076, hypothetical protein: weak evidence
- PA4077, transcriptional regulator: weak evidence
- potD (PA3610), polyamine transporter PotD: weak evidence
- potC (PA3609), polyamine transporter PotC: weak evidence
- potB (PA3608), polyamine transporter PotB: weak evidence
- PA1269, transcriptional regulator: weak evidence
- PA5205, multiple drug resistance protein MarC: weak evidence
- prmC (PA4664), methyl transferase: weak evidence
- PA4985, hypothetical protein: weak evidence
- bamD (PA4545), competence protein ComL: weak evidence
- bamE (PA4765), outer membrane lipoprotein OmlA: weak evidence
- PA1262, major facilitator superfamily transporter: weak evidence
- trkH (PA3210), potassium uptake protein TrkH: weak evidence
- PA0583, hypothetical protein: weak evidence
- ahpC (PA0139), alkyl hydroperoxide reductase: weak evidence
- PA1856, cbb3-type cytochrome C oxidase subunit I: weak evidence
- PA1855, hypothetical protein: weak evidence
- PA4351, acyltransferase: weak evidence
- PA1182, transcriptional regulator: weak evidence
- PA0201, hypothetical protein: weak evidence
- PA0200, hypothetical protein: weak evidence
- ubiH (PA5223), 2-octaprenyl-6-methoxyphenyl hydroxylase: weak evidence
- PA1750, phospho-2-dehydro-3-deoxyheptonate aldolase: weak evidence
- ubiD (PA5237), hypothetical protein: weak evidence
- PA0194, hypothetical protein: weak evidence
- PA3602, hypothetical protein: weak evidence
- PA0191, transcriptional regulator: weak evidence
- PA3605, hypothetical protein: weak evidence
- PA0193, hypothetical protein: weak evidence
- PA0192, TonB-dependent receptor: weak evidence
- dadA1 (PA5304), D-amino acid dehydrogenase small subunit: weak evidence
- PA4185, transcriptional regulator: weak evidence
- PA3015, hypothetical protein: weak evidence
- PA4369, hypothetical protein: weak evidence
- hflX (PA4943), GTP-binding protein: weak evidence
- rmf (PA3049), ribosome modulation factor: weak evidence
- dnaN (PA0002), DNA polymerase III subunit beta: weak evidence
- pra (PA4590), protein activator: weak evidence
- selD (PA1642), selenophosphate synthetase: weak evidence
- PA4350, hypothetical protein: weak evidence
- PA4322, hypothetical protein: weak evidence
- PA4323, hypothetical protein: weak evidence
- PA4320, hypothetical protein: weak evidence
- PA4321, hypothetical protein: weak evidence
- sdhA (PA1583), succinate dehydrogenase flavoprotein subunit: weak evidence
- PA4594, ABC transporter ATP-binding protein: weak evidence
- sdhC (PA1581), succinate dehydrogenase subunit C: weak evidence
- sdhB (PA1584), succinate dehydrogenase iron-sulfur subunit: weak evidence
- PA4458, hypothetical protein: weak evidence
- rsgA (PA4952), ribosome-associated GTPase: weak evidence
- PA4593, ABC transporter permease: weak evidence
- PA4592, hypothetical protein: weak evidence
- PA4697, hypothetical protein: weak evidence
- aprA (PA1249), alkaline metalloproteinase: weak evidence
- PA4757, leucine export protein LeuE: weak evidence
- trpC (PA0651), indole-3-glycerol phosphate synthase: weak evidence
- arnT (PA3556), 4-amino-4-deoxy-L-arabinose transferase: weak evidence
- trpG (PA0649), anthranilate synthase component II: weak evidence
- trpD (PA0650), anthranilate phosphoribosyltransferase: weak evidence
- ppgL (PA4204), periplasmic gluconolactonase, PpgL: weak evidence
- PA2799, hypothetical protein: weak evidence
- PA2798, two-component response regulator: weak evidence
- pvcD (PA2257), paerucumarin biosynthesis protein PvcD: weak evidence
- pvcC (PA2256), paerucumarin biosynthesis protein PvcC: weak evidence
- PA3189, sugar ABC transporter permease: weak evidence
- hpcC (PA4123), 5-carboxy-2-hydroxymuconate semialdehyde dehydrogenase: weak evidence
- PA1761, hypothetical protein: weak evidence
- PA1760, transcriptional regulator: weak evidence
- PA2794: weak evidence
- PA2797, hypothetical protein: weak evidence
- liuR (PA2016), regulator of liu genes: weak evidence
- PA0709, hypothetical protein: weak evidence
- PA0335, hypothetical protein: weak evidence
- PA0334, major facilitator superfamily transporter: weak evidence
- PA2590, hypothetical protein: weak evidence
- PA0338, hypothetical protein: weak evidence
- rppH (PA0336), dinucleoside polyphosphate hydrolase: weak evidence
- liuB (PA2014), methylcrotonyl-CoA carboxylase subunit beta: weak evidence
- liuC (PA2013), gamma-carboxygeranoyl-CoA hydratase: weak evidence
- liuA (PA2015), isovaleryl-CoA dehydrogenase: weak evidence
- liuD (PA2012), methylcrotonyl-CoA carboxylase subunit alpha: weak evidence
- PA1922, TonB-dependent receptor: weak evidence
- PA2842, hypothetical protein: weak evidence
- arnC (PA3553), protein ArnC: weak evidence
- PA4523, hypothetical protein: weak evidence
- bifA (PA4367), protein BifA: weak evidence
- arnB (PA3552), UDP-4-amino-4-deoxy-L-arabinose--oxoglutarate aminotransferase: weak evidence
- PA1009, hypothetical protein: weak evidence
- arnA (PA3554), bifunctional UDP-glucuronic acid decarboxylase/UDP-4-amino-4-deoxy-L-arabinose formyltransferase: weak evidence
- betB (PA5373), betaine aldehyde dehydrogenase: weak evidence
- PA0634, hypothetical protein: weak evidence

Regulator gene: PA0576, RNA polymerase sigma factor RpoD
